MNXR151324: reaction in the MetaNetX namespace

Reaction: 5-guanidino-2-oxopentanoate + L-glutamate = 2-oxoglutarate + H(+) + arginine
Mass and charge balanced.
Compounds:
- 5-guanidino-2-oxopentanoate (MNXM1037; chebi:58489), C6H11N3O3, charge 0, SMILES NC(=[NH2+])NCCCC(=O)C(=O)[O-]
- L-glutamate (MNXM741173; chebi:29985), C5H8NO4, charge -1, SMILES [NH3+][C@@H](CCC(=O)[O-])C(=O)[O-]
- 2-oxoglutarate (MNXM1368744; chebi:16810), C5H4O5, charge -2, SMILES O=C([O-])CCC(=O)C(=O)[O-]
- H(+) (MNXM1; mnx:PROTON), H, charge 1, SMILES [H+]
- arginine (MNXM739526; chebi:29016), C6H14N4O2, charge 0, SMILES N=C(N)NCCCC(N)C(=O)O
EC numbers: 2.6.1

The same reaction in each source database:
- SABIO-RK 13596: 2-Oxoglutarate + Arginine = L-Glutamate + 5-Guanidino-2-oxopentanoate
